Organism: Escherichia coli O81 (strain ED1a)

Member: tRNA-cytidine(32) 2-sulfurtransferase, gene ttcA (ECED1_1555), UniProt B7MUI7, EC 2.8.1.-
  cytidine(32) in tRNA + S-sulfanyl-L-cysteinyl-[cysteine desulfurase] + AH2 + ATP => 2-thiocytidine(32) in tRNA + L-cysteinyl-[cysteine desulfurase] + A + AMP + diphosphate + H(+) [RHEA:57048]
  Cofactors: Mg(2+), [4Fe-4S] cluster
  Location: Cytoplasm
  Evidence for the pathway: by sequence model
Member: Sulfur carrier protein TusA, gene tusA (ECED1_4143), UniProt B7N1Q8
  Location: Cytoplasm
  Function: Sulfur carrier protein involved in sulfur trafficking in the cell. Part of a sulfur-relay system required for 2-thiolation during synthesis of 2-thiouridine of the modified wobble base 5-methylaminomethyl-2-thiouridine (mnm(5)s(2)U) in tRNA. Interacts with IscS and stimulates its cysteine desulfurase activity. Accepts an activated sulfur from IscS, which is then transferred to TusD, and thus determines the direction of sulfur flow from IscS to 2-thiouridine formation. Also appears to be involved in sulfur transfer for the biosynthesis of molybdopterin.
  Evidence for the pathway: by sequence model

Pathway: tRNA modification in Escherichia coli O81 (strain ED1a).
